MIBiG BGC0002421: ferrisiderophore 

Organism: Paraburkholderia xenovorans LB400 (NCBI taxon 266265)
Biosynthetic class: NRPS, Type I
Locus: CP000271.1, positions 2775057-2806348
Annotation: completeness unknown, quality questionable.

Compounds
ferrisiderophore : C23H42N8O12, 622.2922 Da; SMILES O=C([H])N(O)CCC[C@H](N)C(N[C@H]([C@@H](O)C(O)=O)C(N[C@@H](CO)C(N[C@@H](CCCN(O)C([H])=O)C(NCCCCN)=O)=O)=O)=O; structure evidence: MS/MS [doi:10.1371/journal.pone.0151273]; Other (MALDI-TOF) [doi:10.1371/journal.pone.0151273]

Genes, in cluster order
Bxe_B0531 (ABE35416.1; 727 aa, + strand): TonB-dependent siderophore receptor. predicted role: transport
Bxe_B0530 (ABE35417.1; 312 aa, - strand): transcriptional regulator, LysR family. predicted role: regulatory
Bxe_B0529 (ABE35418.1; 543 aa, + strand): major facilitator superfamily (MFS) efflux pump. predicted role: transport
Bxe_B0528 (ABE35419.1; 280 aa, - strand): conserved hypothetical protein
Bxe_B0527 (ABE35420.1; 456 aa, - strand): l-ornithine 5-monooxygenase. predicted role: biosynthetic; domains Orn_monoox; EC 1.13.12.-
Bxe_B0526 (ABE35421.1; 1675 aa, - strand): Non-ribosomal peptide synthetase. predicted role: biosynthetic; domain order Condensation_LCL - AMP-binding - PCP - Condensation_LCL - PCP
Bxe_B0525 (ABE35422.1; 3180 aa, - strand): Non-ribosomal peptide synthase. predicted role: biosynthetic; domain order AMP-binding - PCP - Condensation_LCL - AMP-binding - PCP - Epimerization - TIGR01720 - Condensation_DCL - AMP-binding - PCP
Bxe_B0524 (ABE35423.1; 562 aa, + strand): ABC cyclic peptide efflux pump, fused ATPase and inner membrane subunits. predicted role: transport
Bxe_B0523 (ABE35424.1; 276 aa, - strand): ABC Fe3+-hydroxamate transporter, periplasmic ligand binding protein. predicted role: transport
Bxe_B0522 (ABE35425.1; 272 aa, - strand): Putative iron reductase
Bxe_B0521 (ABE35426.1; 704 aa, - strand): ABC Fe3+-siderophore transporter, inner membrane subunit. predicted role: transport
Bxe_B0520 (ABE35427.1; 288 aa, - strand): ABC cobalamin/Fe3+-siderophores transporter, ATPase subunit. predicted role: transport
Bxe_B0519 (ABE35428.1; 340 aa, - strand): conserved hypothetical protein. predicted role: biosynthetic; domain order TauD
Bxe_B0518 (ABE35429.1; 105 aa, - strand): conserved hypothetical protein. predicted role: biosynthetic, additional
Bxe_B0517 (ABE35430.1; 223 aa, - strand): Sigma-24 (FecI). predicted role: regulatory

References: PMID 26963250, doi:10.1371/journal.pone.0151273